1-phosphatidyl-1D-myo-inositol-4,5-bisphosphate inositoltrisphosphohydrolase
KEGG reaction R03435

Equation
1-Phosphatidyl-D-myo-inositol 4,5-bisphosphate + H2O <=> D-myo-Inositol 1,4,5-trisphosphate + 1,2-Diacyl-sn-glycerol

Compounds
  H2O (C00001, H2O)
  1,2-Diacyl-sn-glycerol (C00641, C5H6O5R2)
  D-myo-Inositol 1,4,5-trisphosphate (C01245, C6H15O15P3)
  1-Phosphatidyl-D-myo-inositol 4,5-bisphosphate (C04637, C11H19O19P3R2)

Substrate-product pairs
  1,2-Diacyl-sn-glycerol / 1-Phosphatidyl-D-myo-inositol 4,5-bisphosphate (RC00017)
  D-myo-Inositol 1,4,5-trisphosphate / 1-Phosphatidyl-D-myo-inositol 4,5-bisphosphate (RC00425)

Pathways
  Inositol phosphate metabolism (map00562)
  Metabolic pathways (map01100)

Modules
  Inositol phosphate metabolism, PI=> PIP2 => Ins(1,4,5)P3 => Ins(1,3,4,5)P4 (M00130)

Enzymes
  phosphoinositide phospholipase C (EC 3.1.4.11)

Orthologs
  phosphatidylinositol phospholipase C, gamma-1 (PLCG1, K01116): human PLCG1
  phosphatidylinositol phospholipase C, delta (PLCD, K05857): human PLCD3, PLCD1, PLCD4; budding yeast PLC1; Arabidopsis AT2G40116, PLC2, PLC9, PLC8, AT3G55940, PLC1, PLC5, PLC4
  phosphatidylinositol phospholipase C, beta (PLCB, K05858): human PLCB1, PLCB2, PLCB3, PLCB4
  phosphatidylinositol phospholipase C, gamma-2 (PLCG2, K05859): human PLCG2
  phosphatidylinositol phospholipase C, epsilon (PLCE, K05860): human PLCE1
  phosphatidylinositol phospholipase C, zeta (PLCZ, K05861): human PLCZ1
  phosphatidylinositol phospholipase C, eta (PLCH, K19006): human PLCH1, PLCH2

Cross-references
  RHEA: 33182
